Locomotory exploration behavior enabled by fzd9b Drer
GO-CAM causal activity model. Organism: Danio rerio.
Gene products: fzd9b

Activities:
1. activity of fzd9b [PMID 42637991]
   is causally upstream of or within locomotory exploration behavior [PMID 42637991]

2. activity of fzd9b [PMID 42637991]
   is causally upstream of or within habituation [PMID 42637991]